Pathway figure: Model of envelope stress-mediated downregulation of flagellar gene expression
Paper: Regulation of Flagellum Biosynthesis in Response to Cell Envelope Stress in Salmonella enterica Serovar Typhimurium. Imke Spöring, et al. mBio. 2018 May-Jun;9(3):e00736-17. PMC5930307, F9

Caption: Model of envelope stress-mediated downregulation of flagellar gene expression. Cell envelope stress signals are sensed in the LPS mutant background by various sensory systems located in the membrane. The signal may be transmitted (i) directly via the alternative cell envelope stress sigma factor σ24, which is encoded by the rpoE gene, (ii) indirectly by enhancing transcription of rpoE, (iii) via the Rcs signaling pathway by phosphorylating RcsB, or (iv) via an unknown sensor and signaling pathway. RflP expression is then increased directly by σ24 via the activity of a σ24 binding sequence in the promoter region of rflP, by direct or indirect induction by RcsB-P, or by other factors. Increased levels of RflP protein led to degradation of the flagellar master regulator protein complex FlhD4C2 via ClpXP protease and subsequent downregulation of flagellar synthesis. Genes are indicated by gray boxes, and gene names are in italics.
